MNXR206952: reaction in the MetaNetX namespace

Reaction: H(+) [side 1] + ADP [side 1] + Tacrolimus [side 2] + phosphate [side 1] = ATP [side 1] + Tacrolimus [side 1] + H2O [side 1]
Mass and charge balanced. Transport between compartments.
Compounds:
- H(+) (MNXM1; mnx:PROTON), H, charge 1, SMILES [H+]
- ADP (MNXM40333; chebi:456216), C10H12N5O10P2, charge -3, SMILES NC1=NC=NC2=C1N=CN2[C@@H]1O[C@H](COP(=O)([O-])OP(=O)([O-])[O-])[C@@H](O)[C@H]1O
- Tacrolimus (MNXM737804; hmdb:HMDB0015002), C44H69NO12, charge 0, SMILES C=CC[C@@H]1/C=C(/C)C[C@H](C)C[C@H](OC)[C@H]2O[C@@](O)(C(=O)C(=O)N3CCCC[C@H]3C(=O)O[C@H](/C(C)=C/[C@@H]3CC[C@@H](O)[C@H](OC)C3)[C@H](C)[C@@H](O)CC1=O)[C@H](C)C[C@@H]2OC
- phosphate (MNXM9; chebi:43474), HO4P, charge -2, SMILES [H]OP(=O)([O-])[O-]
- ATP (MNXM3; chebi:30616), C10H12N5O13P3, charge -4, SMILES NC1=NC=NC2=C1N=CN2[C@@H]1O[C@H](COP(=O)([O-])OP(=O)([O-])OP(=O)([O-])[O-])[C@@H](O)[C@H]1O
- H2O (WATER; mnx:WATER), H2O, charge 0, SMILES [H]O[H]

The same reaction in each source database:
- VMH TACRtu: Water [cytosol] + ATP [cytosol] + Tacrolimus [cytosol] => h [cytosol] + ADP [cytosol] + hydrogenphosphate [cytosol] + Tacrolimus [extracellular]
